Postulated PTT biosynthetic pathway (according to reference )
Biosynthetic Gene Cluster of the Herbicide Phosphinothricin Tripeptide from Streptomyces viridochromogenes Tü494. Dirk Schwartz, et al. Appl Environ Microbiol. 2004 Dec;70(12):7093-7102. PMC535184, F2
